Regulon: PhnR regulon
Species: Vibrio splendidus LGP32
Database: RegPrecise 3
Biological process: Phosphonate utilization; 2-aminoethylphosphonate utilization
Regulator family: GntR/Others
Regulator locus tag: VS_II0403
Regulog: PhnR - Vibrionales
Regulator type: Transcription factor
Regulation mode: repressor
Size: 9 genes in 3 operons
Method: comparative genomics reconstruction; positions are relative to the first gene's start codon

Regulated operons:
Operon phnW-COG0160-phnX
  Sites: ACATTGGTATGTACCAGATG at -222 (score 5.3); ATACTGGTATAGTCCAAAAT at -34 (score 5.4)
  phnW (VS_II0398): 2-aminoethylphosphonate:pyruvate aminotransferase (EC 2.6.1.37)
  COG0160 (VS_II0397): 4-aminobutyrate aminotransferase and related aminotransferases
  phnX (VS_II0396): 2-phosphonoacetaldehyde hydrolase (EC 3.11.1.1)
Operon phnT-phnU-phnR-VCA0599
  Site: AATTTGGTATATACCATGTA at -34 (score 5.5)
  phnT (VS_II0401): 2-aminoethylphosphonate ABC transporter, ATP-binding protein (TC 3.A.1.9.1)
  phnU (VS_II0402): 2-aminoethylphosphonate ABC transporter, permease protein I (TC 3.A.1.9.
  phnR (VS_II0403): 2-aminoethylphosphonate utilization regulator, GntR family
  VCA0599 (VS_II0404): Permease of the drug/metabolite transporter (DMT) superfamily
Operon phnS-VS_II0400
  Sites: ATTTTGGACTATACCAGTAT at -380 (score 5.4); CATCTGGTACATACCAATGT at -192 (score 5.3)
  phnS (VS_II0399): 2-aminoethylphosphonate ABC transporter, periplasmic binding component (TC 3.A.1.9.1)
  VS_II0400: Glycine/D-amino acid oxidase
